Organism: Pseudomonas aeruginosa PAO1
Location: Cytoplasm
General function: Involved in ATP binding
Specific function: Involved in cell wall formation. Catalyzes the final step in the synthesis of UDP-N-acetylmuramoyl-pentapeptide, the precursor of murein

## Metabolites
Adenosine triphosphate; ADP; D-Alanyl-D-alanine; Hydrogen ion; Inorganic phosphate; N-Acetylmuramoyl-L-alanyl-D-glutamyl-L-lysyl-D-alanyl-D-alanine-diphosphoundecaprenyl-N-acetylglucosamine; Phosphate; UDP-N-acetyl-α-D-muramoyl-L-alanyl-γ-D-glutamyl-meso-2,6-diaminopimeloyl-D-alanyl-D-alanine; UDP-N-Acetylmuramoyl-L-alanyl-D-gamma-glutamyl-meso-2,6-diaminopimelate; UDP-N-Acetylmuramoyl-L-alanyl-D-glutamyl-L-lysyl-D-alanyl-D-alanine; UDP-N-Acetylmuramoyl-L-alanyl-D-glutamyl-meso-2,6-diaminoheptanedioate; UDP-N-Acetylmuramoyl-L-alanyl-gamma-D-glutamyl-L-lysine

## Gene Ontology
Component: cell part; cytoplasm; intracellular part
Function: acid-amino acid ligase activity; adenyl nucleotide binding; adenyl ribonucleotide binding; ATP binding; binding; catalytic activity; ligase activity; ligase activity, forming carbon-nitrogen bonds; nucleoside binding; purine nucleoside binding; UDP-N-acetylmuramoylalanyl-D-glutamyl-2,6-diaminopimelate-D-alanyl-D-alanine ligase activity
Process: aminoglycan metabolic process; biological regulation; biosynthetic process; carbohydrate metabolic process; cell division; cell wall biogenesis; cell wall organization or biogenesis; cellular cell wall organization or biogenesis; cellular component organization or biogenesis; cellular process; glycosaminoglycan metabolic process; metabolic process; peptidoglycan biosynthetic process; peptidoglycan metabolic process; peptidoglycan-based cell wall biogenesis; polysaccharide metabolic process; primary metabolic process; regulation of biological quality; regulation of cell shape

Protein: UDP-N-acetylmuramoyl-tripeptide--D-alanyl-D-alanine ligase (murF, PA4416); also called D-alanyl-D-alanine-adding enzyme, UDP-MurNAc-pentapeptide synthetase